References for The Dimeric Melamine-substituted 3,7-Diazabicyclo[3.3.1]Nonane H+/Cl- Co-transporter (DMDN-C) Family (TC 2.B.102)
============================================================

Kumar, N. and N. Madhavan. (2023). Small molecule-derived pH-gated ion transporters. Org Biomol Chem. [Epub: Ahead of Print]
Shinde, S.V. and P. Talukdar. (2017). A Dimeric Bis(melamine)-Substituted Bispidine for Efficient Transmembrane H /Cl Cotransport. Angew Chem Int Ed Engl 56: 4238-4242.